PdxW regulon
Magnetospirillum magneticum AMB-1, RegPrecise 3

Biological process: Pyridoxine/pyridoxal homeostasis
Effector: Pyridoxal-5-phosphate
Regulator family: GntR/MocR
Regulator locus tag: amb1376
Regulog: PdxW - Rhodospirillales
Regulator type: Transcription factor
Size: 1 genes in 1 operons
Method: comparative genomics reconstruction; positions are relative to the first gene's start codon

Regulated operons:
- pdxO. Site: AAGTGGCTC-(14)-AAGTGGATC-(8)-GAGCCACTT at -241 (score 14.5). Genes: pdxO (amb1377): Pyridoxamine 5'-phosphate oxidase-related, FMN-binding.
